Regulon: UxuR3 regulon
Organism: Cupriavidus taiwanensis
Source: RegPrecise 3
Regulator type: Transcription factor
Size: 2 genes in 2 operons
Method: comparative genomics reconstruction; positions are relative to the first gene's start codon
Biological process: Glucuronate utilization
Regulator family: GntR/Others
Regulator locus tag: RALTA_A1565
Regulog: UxuR3 - Ralstonia

Regulated operons:
- uxuR3. Site: TATCTGGTTCACCAATTA at -245 (score 4.5). Genes: uxuR3 (RALTA_A1565): Predicted transcriptional regulator for glucuronate utilization, GntR family.
- uxuA. Site: TAATTGGTGAACCAGATA at -136 (score 4.5). Genes: uxuA (RALTA_A1563): D-mannonate dehydratase.
